CCNK (cyclin K)
Signalling relations curated in SPIKE. Organism: Homo sapiens.

- Upstream: TP53 activates (+) CCNK by transcription regulation. Automated transfer [Riley 2008, PMID 18431400]
- Interacts with: RBPMS (IP) [PMID 16189514, 16713569]; GMPPA (IP) [PMID 16713569]; SEPTIN7 (IP) [PMID 16713569]; PHC3 (IP) [PMID 16713569]; KCNRG (IP) [PMID 16189514, 16713569]; UPB1 (IP) [PMID 16713569]; CDK18 (IP) [PMID 16189514, 16713569]; HMG20A (IP) [PMID 16189514, 16713569]; KRTAP4-12 (IP) [PMID 16189514, 16713569]; TUFM (IP) [PMID 16713569]; EFEMP2 (IP) [PMID 16189514, 16713569]; NCKIPSD (IP) [PMID 16713569]; NECAB2 (IP) [PMID 16189514, 16713569]; PPP1R12A (IP) [PMID 16713569]; RHOXF2 (Y2H) [PMID 16189514]; PYCR3 (IP) [PMID 16713569]; FKBP6 (IP) [PMID 16189514, 16713569]; STX11 (IP) [PMID 16189514, 16713569]; TSC22D4 (IP) [PMID 16189514, 16713569]; USHBP1 (IP) [PMID 16189514, 16713569]; BARX1 (IP) [PMID 16713569]; ATXN1 (IP) [PMID 16713569]; DVL3 (IP) [PMID 16189514, 16713569]; PHC1 (IP) [PMID 16713569]; RFX6 (IP) [PMID 16189514, 16713569]
- Interacts with: BNIP1 (IP) [PMID 16713569]; CEP76 (Y2H) [PMID 16189514, 17145710]; CRYAB (IP) [PMID 16713569]; MRPS9 (IP) [PMID 16713569]; CCDC85B (Y2H) [PMID 16189514]; TRIM13 (Y2H) [PMID 17145710]